# Bile salt export pump (ABCB11, UniProt O95342)

Organism: Homo sapiens

## Function
Involved in the ATP-dependent secretion of bile salts into the canaliculus of hepatocytes

## Transport
Simvastatin: Extracellular Space => Liver, Cytoplasm (Active); transporter in Cell Membrane